MNXR105205: EX phyQ

Reaction: phylloquinone (MNXM1364296) [side 1] = phylloquinone (MNXM1364296) [side 2]
Mass and charge balanced. Transport between compartments.
Compounds:
- phylloquinone (MNXM1364296; chebi:18067), C31H46O2, charge 0, SMILES CC1=C(C/C=C(\C)CCC[C@H](C)CCC[C@H](C)CCCC(C)C)C(=O)C2=C(C=CC=C2)C1=O

The same reaction in each source database:
- BiGG EX_phllqne_e (EX phyQ): Phylloquinone [model boundary] = Phylloquinone [extracellular]
- BiGG SK_phyQ_c (Sink phyQ): Phylloquinone [model boundary] = Phylloquinone [cytosol]
- BiGG VITKtl (Transport of vit K into lymph): Phylloquinone [extracellular] = Phylloquinone [cytosol]
- Rhea 71511: phylloquinone(out) = phylloquinone(in)
- VMH VITKtl: phylloquinone [cytosol] => phylloquinone [extracellular]
